Relations between molecules in a Homo sapiens pathway from INOH.
Pathway Commons derived these pairs by rule from the database's reactions. Any PMIDs belong to those reactions, and may not test the pair. Where INOH names a whole class, such as kinases, every member is listed, tested or not.

- AKT1 changes the state of BAD [PMID 9346240, 9381178, 9580112, 9636168, 9651683, 10082559 and 121 more].
- AKT2 changes the state of BAD [PMID 9346240, 9381178, 10516287, 11438654, 14641020, 15123689 and 9 more].
- AKT3 changes the state of BAD [PMID 9346240, 9381178, 14641020, 15123689, 15134532, 15183529 and 6 more].
- AKT1 controls phosphorylation of BAD [PMID 9346240, 9381178, 9580112, 9636168, 9651683, 10082559 and 118 more].
- AKT2 controls phosphorylation of BAD [PMID 9346240, 9381178, 10516287, 11438654, 15123689, 15183529 and 7 more].
- AKT3 controls phosphorylation of BAD [PMID 9346240, 9381178, 15123689, 15183529, 15996891, 17303468 and 4 more].
- Found in complexes with one another: BAD, YWHAQ [PMID 15996891, 17604717].

Genes (5): AKT1, AKT2, AKT3, BAD, YWHAQ

Pathway: AKT(PKB)-Bad signaling ( IL-7 signaling(JAK1 JAK3 STAT5) )